Denticleless protein homolog (gene DTL, UniProt Q5RHI5, HMDBP14540)

Organism: Danio rerio
Specific function: Substrate-specific adapter of a DCX (DDB1-CUL4-X-box) E3 ubiquitin-protein ligase complex required for cell cycle control, DNA damage response and translesion DNA synthesis. The DCX(DTL) complex, also named CRL4(CDT2) complex, mediates the polyubiquitination and subsequent degradation of CDT1, CDKN1A/p21(CIP1), KMT5A and SDE2. CDT1 degradation in response to DNA damage is necessary to ensure proper cell cycle regulation of DNA replication. CDKN1A/p21(CIP1) degradation during S phase or following UV irradiation is essential to control replication licensing. KMT5A degradation is also important for a proper regulation of mechanisms such as TGF-beta signaling, cell cycle progression, DNA repair and cell migration. Most substrates require their interaction with PCNA for their polyubiquitination: substrates interact with PCNA via their PIP-box, and those containing the 'K+4' motif in the PIP box, recruit the DCX(DTL) complex, leading to their degradation. In undamaged proliferating cells, the DCX(DTL) complex also promotes the 'Lys-164' monoubiquitination of PCNA, thereby being involved in PCNA-dependent translesion DNA synthesis (By similarity). May play a role in the regulation of the circadian clock (By similarity).
Domains: WD40 (PF00400)

Pathways
protein ubiquitination

Associated metabolites
TGF-beta

Gene Ontology
Biological process: DNA replication; response to DNA damage stimulus; response to UV; translesion synthesis; regulation of cell cycle; protein polyubiquitination; ubiquitin-dependent protein catabolic process; protein monoubiquitination; rhythmic process; signal transduction involved in G2 DNA damage checkpoint; mitotic G2 DNA damage checkpoint
Cellular component: cytoplasm; nucleus; chromosome; centrosome; Cul4A-RING E3 ubiquitin ligase complex; Cul4B-RING E3 ubiquitin ligase complex

References
PMID 23594743, PMID 12006978, PMID 17085480